Aldicarb
Homo sapiens, Comparative Toxicogenomics Database, MeSH D000448

Aldicarb results in decreased activity of protein:
- ACHE (PMID 16256972)

Aldicarb results in increased phosphorylation of protein:
- NEFH (PMID 16256972)

Aldicarb results in decreased expression of mRNA:
- VPREB1 (PMID 25424538)

Interactions in context:
- APP protein modified form results in decreased susceptibility to Aldicarb (PMID 34902447)
- Aldicarb inhibits the reaction [Estradiol results in increased activity of ESR1 protein] (PMID 9126867)
- Aldicarb promotes the reaction [[4-(5-benzo(1,3)dioxol-5-yl-4-pyridin-2-yl-1H-imidazol-2-yl)benzamide co-treated with LDN 193189] results in increased expression of MAP2 mRNA] (PMID 32949729)
- NRXN1 protein affects the reaction [NLG-1 results in increased susceptibility to Aldicarb] (PMID 23638761)
- NRXN1 protein affects the reaction [NRX-1 results in decreased susceptibility to Aldicarb] (PMID 23638761)
- Aldicarb inhibits the reaction [[4-(5-benzo(1,3)dioxol-5-yl-4-pyridin-2-yl-1H-imidazol-2-yl)benzamide co-treated with LDN 193189] results in increased expression of PAX6 mRNA] (PMID 32949729)
- Aldicarb inhibits the reaction [Progesterone results in increased activity of PGR protein] (PMID 9126867)
- [Calcium results in increased activity of PON1 protein] which results in decreased susceptibility to Aldicarb (PMID 27132127)
- [Egtazic Acid results in decreased activity of PON1 protein] which results in increased susceptibility to Aldicarb (PMID 27132127)
